MIR4467 (Homo sapiens): relations recorded in Comparative Toxicogenomics Database

MIR4467 is affected by sodium arsenite [PMID 28972549].